The Lysyl Phosphatidylglycerol Synthase/Flippase (MprF) Family (TC 4.H.1)

Transporter Classification Database family. Class 4: Group Translocators; subclass 4.H: . Superfamily: Major Facilitator (MFS) Superfamily.

Phospholipids are synthesized at the inner leaflet of the bacterial cytoplasmic membrane but have to be translocated to the outer leaflet to maintain membrane lipid bilayer composition and structure. MprF is a large integral membrane protein found in several prokaryotic phyla, the C-terminus of which modifies phosphatidylglycerol (PG) with lysine or alanine to modulate the membrane surface charge and, as a consequence, confer resistance to cationic antimicrobial agents such as daptomycin (Ernst and Peschel 2011). In addition, MprF is a flippase for the resulting lipids, Lys-PG or Ala-PG. Ernst et al. 2015 demonstrated that the flippase activity resides in the N-terminal 6 to 8 transmembrane segments of the Staphylococcus aureus MprF and that several conserved, charged amino acids and a proline residue are crucial for flippase function. MprF protects S. aureus against the membrane-active antibiotic daptomycin only when both domains are present, but the two parts do not need to be covalently linked and can function in trans (Hebecker et al. 2015). The Lys-PG synthase and flippase domains were each found to homo-oligomerize and also to interact with each other, which illustrates how the two functional domains may act together. Moreover, full-length MprF proteins formed oligomers, indicating that MprF functions as a dimer or larger oligomer (Ernst et al. 2015). The data reveal how bacterial phospholipid flippases may function in the context of lipid biosynthetic processes. The coupling of lysyl transfer to lipid export is hypothetical.

Bacterial cytoplasmic membranes have to cope with membrane-damaging agents such as cationic antimicrobial peptides (CAMPs) produced, for example, by competing bacteria producing bacteriocins, secreted by eukaryotic host cells (defensins), or used as antimicrobial therapy (daptomycin). MprF proteins are found in many Gram-positive, Gram-negative, and archaeal commensals or pathogens and confers resistance to CAMPs by modifying anionic phospholipids with amino acids, thereby compromising the membrane interaction of CAMPs. Ernst et al. 2015 described how MprF does not only modify phospholipids but uses an additional, distinct domain for translocating the resulting lysinylated phospholipids to the outer leaflet of the membrane. They revealed critical details for the structure and function of MprF (Ernst et al. 2015). Moreover, gain-of-function mutations in MprF confer specific daptomycin resistance (Ernst et al. 2018).

Lysyl-tRNA synthetases are highly conserved enzymes that function in mRNA translation (Motzik et al. 2013). These synthetases have gained several functions in addition to protein synthesis, playing roles in HIV replication, cytokine-like signaling, and transport of proteins Motzik et al. 2013). Some of them are around 600 aas in length and possess a hydrophobic N-terminal domain (Pfam: PF16995) with 6-7 putative TMSs in addition to an uncharacterized hydrophilic domain at their C-termini (Pfam: PF09924). Some membeers of the family also have an MFS (TC# 2.A.1) domain.

The LysS family shows extensive sequence similarity to that of The Glycosyl Transferase 2 (GT2) Family (TC# 4.D.2) as well as an N-terminal duplicated region of the Mg2+ ATPases with TC #s 3.A.3.4.3 and 3.A.3.4.4. The GT2 (COG0392) family has been implicated in several distinct functions including drug resistance and various enzymatic activities. Most members have about 8 - 10 TMSs plus a ~340aa C-terminal hydrophilic domain that may have catalytic activity (see above). These proteins are implicated in glycosyl transfer with concomitant export across the membrane. They show very significant similarity to extra N-terminal domains in 3.A.3.4.3 and 4. These two putative Mg2+ P-type ATPases (but not others in this TC subfamily) have N-terminal duplications probably of 6 + 4 TMSs, or parts of them, and this duplicated region is shared by membres of the GT2 family as well as the MprF family (4.H.1). In all these families, this region may function to flip the substrate(s) from the inner surface of the membrane to the outer surface of it. The C-terminal domains in 2.A.1.3.43 (MFS) can be found in some of these proteins (unpublished results).